ERC1 (SGD:S000001074)
Organism: Saccharomyces cerevisiae S288C
Type: Gene Ontology causal activity model

Annotated activities:
- ERC1 acts in S-adenosylmethionine biosynthetic process [mutant phenotype: PMID 18592490]
- ERC1 has no recorded molecular function [no data found: GO_REF:0000015]
Other statements:
- ERC1 has no recorded location [no data found: GO_REF:0000015]